Relations of Homo sapiens UBE2M in Comparative Toxicogenomics Database, through Pathway Commons
Pathway Commons computed the links between genes from records about chemicals. Many just mean that two genes share a chemical or a treatment in the cited papers.

UBE2M has its state changed by OGA.
UBE2M is affected by 4,4'-sulfonyldiphenol [PMID 34186270]; Bisphenol B [PMID 34186270]; CD437 [PMID 12958071]; Delta(9)-tetrahydrocannabinol [PMID 29691375]; N(alpha)-methyl-L-tryptophan [PMID 31054353]; Zinc deficiency [PMID 18356318]; aflatoxin B1 [PMID 27153756]; all-trans-retinoic acid [PMID 17218384]; aristolochic acid A [PMID 33212167]; atrazine [PMID 22378314]; benzo[a]pyrene [PMID 20106945, 27901495]; bisphenol A [PMID 25181051, 30903817, 34186270, 37567409]; cadmium dichloride [PMID 18261755]; cobalt dichloride [PMID 19376846]; cocaine [PMID 15009677]; cyclosporin A [PMID 20106945, 27989131]; enzyme inhibitor [PMID 23301498]; hydroquinone O-beta-D-glucopyranoside [PMID 17103032]; ivermectin [PMID 32959892]; kojic acid [PMID 16595896]; nickel sulfate [PMID 18651567]; ozone [PMID 35430440]; sarin [PMID 19522546]; silicon dioxide [PMID 25895662]; sodium arsenite [PMID 33939924].
UBE2M is affected by sunitinib [PMID 31533062]; trichostatin A [PMID 28542535]; valproic acid [PMID 29154799].
UBE2M is in a complex with CAPRIN1.